EC 2.4.1.102: beta-1,3-galactosyl-O-glycosyl-glycoprotein beta-1,6-N-acetylglucosaminyltransferase (BRENDA) (part 5 of 5)
Reaction: UDP-N-acetyl-alpha-D-glucosamine + beta-D-galactosyl-(1->3)-N-acetyl-alpha-D-galactosaminyl-R = UDP + beta-D-galactosyl-(1->3)-[N-acetyl-beta-D-glucosaminyl-(1->6)]-N-acetyl-alpha-D-galactosaminyl-R

Protein in Bovine gammaherpesvirus 4: Bo17 (Q9IZK2) (i.e. BHV-4) [Vanderplasschen 2000]; Bo17 (Q9IZK2) (BoHV-4, gene Bo17) [Lete 2015]; BoHV-4, strains LVR 140, MOVAR 33/63, DN599, 66-P-347, 108, 130, and Buf representative of the BoHV-4 species isolated throughout the world and from different animal species [Lete 2016]
Substrates and products in Bovine gammaherpesvirus 4: UDP-N-acetyl-D-glucosamine + beta-D-galactosyl-1,3-N-acetyl-D-galactosaminyl-R -> UDP + beta-D-galactosyl-1,3-(N-acetyl-beta-D-glucosaminyl-1,6)-N-acetyl-D-galactosaminyl-R [Vanderplasschen 2000]; UDP-N-acetyl-D-glucosamine + N-acetyl-beta-D-glucosaminyl-1,3-N-acetyl-alpha-D-galactosaminyl-R -> UDP + N-acetyl-beta-D-glucosaminyl-1,6-(N-acetyl-beta-D-glucosaminyl-1,3)-N-acetyl-alpha-D-galactosaminyl-R (enzyme shows both core 2 beta6-GalNAc-transferase activity, EC 2.4.1.102, and core 4 beta6-GalNAc-transferase activity, EC 2.4.1.148, and is termed a type M core 2 beta6-GalNAc-transferase; product: i.e. core 4) [Vanderplasschen 2000]; UDP-N-acetyl-D-glucosamine + N-acetyl-beta-D-glucosaminyl-1,3-N-acetyl-alpha-D-galactosaminyl-R -> UDP + N-acetyl-beta-D-glucosaminyl-1,6-(N-acetyl-beta-D-glucosaminyl-1,3)-N-acetyl-alpha-D-galactosaminyl-R (i.e. core 3; product: i.e. core 4) [Vanderplasschen 2000]; UDP-N-acetyl-D-glucosamine + glycoprotein gp180 -> UDP + N-acetyl-beta-D-glucosaminyl-glycoprotein gp180 [Lete 2015]
Inhibitors (-) in Bovine gammaherpesvirus 4: jacalin (core 1 O-glycan-specific lectin from Artocarpus integrifolia, differing sensitivity of different BoHV-4 mutants to jacalin-mediated neutralization, overview) [Lete 2015]; Bo17 splicing reduces BoHV-4 glycosylation [Lete 2015]
Function in Bovine gammaherpesvirus 4: evolution (in contrast to cellular homologues, this virus has evolved to alternatively express two proteins from gene Bo17) [Lete 2015]; malfunction (a Bo17 knockout strain does not display any growth deficit in vitro. But sole expression of either of the two Bo17-encoded proteins could influence BoHV-4 growth) [Lete 2015]; the two isoforms of Bo17 are expressed in BoHV-4 infected cells, but enzymatic assays revealed that the spliced form is not active [Lete 2015]; physiological function (Bovine herpesvirus 4 modulates its beta-1,6-N-acetylglucosaminyltransferase activity through alternative splicing. The enzyme is a homologue of the cellular core 2 protein beta-1,6-N-acetylglucosaminyltransferase-mucin type (C2GnT-M), which is a key player for the synthesis of complex O-glycans) [Lete 2015]; evolution (the viral 17 gene encodes a functional homologue of the cellular Corebeta1,6GnT typeM(C2GnT-M), which was acquired from a recent ancestor of the African buffalo. Bo17 splicing is conserved among BoHV-4 strains but not in its cellular counterparts) [Lete 2016]; malfunction (the Bo17 knockout strain does not display any growth deficit in vitro) [Lete 2016]; the splicing of the Bo17 gene gives the potential to BoHV-4 to fine-tune the global level of core 2 branching activity in the infected cell. Analysis of the structures of O-glycans isolated from cells mock infected or infected with the Bo17 Del, Bo17 MuDir, Bo17 MuDir Rev, Bo17 Spliced, and Bo17 Spliced Rev strains of BoHV-4 [Lete 2016]; physiological function (the Bo17 gene is nonessential for virus replication, despite its contributing to posttranslational modification of virion proteins. Bo17 undergoes an alternative splicing that generates two different products of expression. In contrast to the full-length form of the protein, the shortened spliced form is devoid of enzymatic activity and confers to BoHV-4 the potential to fine-tune the core 2 branching activity of the infected cell, mechanisms to regulate the activity of glycosyltransferases from the Golgi apparatus, overview. O-Glycomic profile analysis of wild-type and mutant strains. Sole expression of either of the two Bo17-encoded proteins can influence BoHV-4 growth. Bo17 expression and splicing may affect the structure of O-glycans on BoHV-4 virions and in particular on glycoprotein gp180) [Lete 2016]
Source tissue in Bovine gammaherpesvirus 4: expression during virus replication cycle, MDBK cells [Vanderplasschen 2000]; infection of MDBK cells with strain BoHV-4 V.test [Lete 2015]; production of Anti-Bo17 422-441 polyclonal monospecific antibodies from BoHV-4 V.test strain Bo17 protein and immunohistochemic analysis [Lete 2016]
Variants in Bovine gammaherpesvirus 4: production of BoHV-4 Bo17 mutant strains, i.e. the BoHV-4 V.test strain deleted for the Bo17 ORF (Bo17 Del) and the corresponding revertant strain (Bo17 Rev). The recombinant strains Bo17 MuDir and Bo17 Spliced are derived from a cloned BoHV-4 bacterial artificial chromosome (BAC). The Bo17 MuDir sequence is generated by site-directed mutagenesis, two mutations are inserted in the 5' splice site and one mutation in the 3' splice site. O-Glycomic profile analysis of wild-type and mutant strains. The Bo17 knockout strain does not display any growth deficit in vitro. Analysis of the structures of O-glycans isolated from cells mock infected or infected with the Bo17 Del, Bo17 MuDir, Bo17 MuDir Rev, Bo17 Spliced, and Bo17 Spliced Rev strains of BoHV-4. The infection by wild-type, Bo17 MuDir, and the revertant strains is moderately inhibited by jacalin, this neutralization is significantly stronger for the Bo17 Del strain and even more for the Bo17 Spliced strain [Lete 2016]
Cloning in Bovine gammaherpesvirus 4: functional expression in CHO cells, direction of enzyme activity onto the cell surface, a soluble chimeric enzyme form shows also core 4 6beta-GalNAc transferase activity, DNA and amino acid sequence determination [Vanderplasschen 2000]; gene Bo17, DNA and amino acid sequence determination and analysis, two different mRNAs are encoded by the Bo17 gene of all available BoHV-4 strains. While the first one corresponds to the entire coding sequence of the Bo17 gene, the second results from the splicing of a 138-bp intron encoding critical residues of the enzyme. The first one is enzymatically active, the second is inactive and results from the alternative splicing of the region encoding the catalytic site of the enzyme, enzyme activities in infected cells, overview [Lete 2015]; the Bo17 gene of Bovine herpesvirus 4 (BoHV-4) encodes a homologue of the cellular core 2 protein beta-1,6-N-acetylglucosaminyltransferase-mucin type (C2GnT-M), which is a key player for the synthesis of complex O-glycans. As opposed to what is observed for the cellular enzyme, two different mRNAs are encoded by the Bo17 gene of all available BoHV-4 strains. Bo17 undergoes an alternative splicing that generates two different products of expression. While the first one corresponds to the entire coding sequence of the Bo17 gene, the second results from the splicing of a 138-bp intron encoding critical residues of the enzyme. The two forms of Bo17 are expressed in BoHV-4 infected cells, but the spliced form is not active, recombinant expression of only the long or the short form of Bo17, RT-PCR expression analysis [Lete 2016]
Names used in Bovine gammaherpesvirus 4: core 2 beta6-GalNAc-transferase, EC 2.4.1.102, exists in 2 types, type L and type M, the latter shows an additional core 4 beta6-GalNAc transferase activity [Vanderplasschen 2000]; cf. EC 2.4.1.146-148 [Vanderplasschen 2000]; beta-1,6-N-acetylglucosaminyltransferase [Lete 2015, Lete 2016]; c2GnT-M [Lete 2015, Lete 2016]; core 2 protein beta-1,6-N-acetylglucosaminyltransferase-mucin type [Lete 2015]; Bo17 [Lete 2016]; Core2beta1,6GnT type M [Lete 2016]

Protein in Platyrrhini: studied in [Schachter 1989]
Natural substrates and products in Platyrrhini: overview: structure of O-glycans [Schachter 1989]; UDP-N-acetyl-D-glucosamine + beta-D-galactosyl-1,3-N-acetyl-D-galactosaminyl-R -> UDP + beta-D-galactosyl-1,3-(N-acetyl-beta-D-glucosaminyl-1,6)-N-acetyl-D-galactosaminyl-R (involved in biosynthesis of O-glycans core class 2) [Schachter 1989]; UDP-N-acetyl-D-glucosamine + beta-D-galactosyl-1,3-N-acetyl-D-galactosaminyl-R -> UDP + beta-D-galactosyl-1,3-(N-acetyl-beta-D-glucosaminyl-1,6)-N-acetyl-D-galactosaminyl-R (involved in mucin oligosaccharide biosynthesis) [Schachter 1989]
Substrates and products in Platyrrhini: no substrate: galactosyl-beta-1,3-N-acetyl-D-galactosamine [Schachter 1989]; UDP-N-acetyl-alpha-D-glucosamine + porcine submaxillary mucin polypeptide -> ? [Schachter 1989]; UDP-N-acetyl-D-glucosamine + beta-D-galactosyl-1,3-N-acetyl-D-galactosamine -> UDP + beta-D-galactosyl-1,3-(N-acetyl-beta-D-glucosaminyl-1,6)-N-acetyl-D-galactosamine [Schachter 1989]; UDP-N-acetyl-D-glucosamine + beta-D-galactosyl-1,3-N-acetyl-D-galactosaminyl-benzyl -> UDP + beta-D-galactosyl-1,3-(N-acetyl-beta-D-glucosaminyl-1,6)-N-acetyl-D-galactosaminyl-benzyl [Schachter 1989]; UDP-N-acetyl-D-glucosamine + beta-D-galactosyl-1,3-N-acetyl-D-galactosaminyl-methyl -> UDP + beta-D-galactosyl-1,3-(N-acetyl-beta-D-glucosaminyl-1,6)-N-acetyl-D-galactosaminyl-methyl [Schachter 1989]; UDP-N-acetyl-D-glucosamine + beta-D-galactosyl-1,3-N-acetyl-D-galactosaminyl-o-nitrophenyl -> UDP + beta-D-galactosyl-1,3-(N-acetyl-beta-D-glucosaminyl-1,6)-N-acetyl-D-galactosaminyl-o-nitrophenyl [Schachter 1989]; UDP-N-acetyl-D-glucosamine + beta-D-galactosyl-1,3-N-acetyl-D-galactosaminyl-p-nitrophenyl -> UDP + beta-D-galactosyl-1,3-(N-acetyl-beta-D-glucosaminyl-1,6)-N-acetyl-D-galactosaminyl-p-nitrophenyl [Schachter 1989]; UDP-N-acetyl-D-glucosamine + beta-D-galactosyl-1,3-N-acetyl-D-galactosaminyl-phenyl -> UDP + beta-D-galactosyl-1,3-(N-acetyl-beta-D-glucosaminyl-1,6)-N-acetyl-D-galactosaminyl-phenyl [Schachter 1989]; UDP-N-acetyl-D-glucosamine + beta-D-galactosyl-1,3-N-acetyl-D-galactosaminyl-R -> UDP + beta-D-galactosyl-1,3-(N-acetyl-beta-D-glucosaminyl-1,6)-N-acetyl-D-galactosaminyl-R (i.e. core class 1, R: polypeptide; product: i.e. core class 2) [Schachter 1989]; UDP-N-acetyl-D-glucosamine + fucosyl-alpha-1,2-galactosyl-beta-1,3-N-acetyl-D-galactosaminyl-R -> UDP + fucosyl-alpha-1,2-galactosyl-beta-1,3-(N-acetyl-beta-D-glucosaminyl-1,6)-N-acetyl-D-galactosaminyl-R (low activity) [Schachter 1989]; UDP-N-acetyl-D-glucosamine + N-acetylgalactosaminyl-Ser(Thr)-mucin -> ? [Schachter 1989]; UDP-N-acetyl-D-glucosamine + submaxillary mucin polypeptide -> ? (porcine acceptor substrate) [Schachter 1989]
Metals and ions in Platyrrhini: Mn2+ (slight stimulation, 5 mM, inhibits at higher concentration) [Schachter 1989]
Activators (+) in Platyrrhini: Triton X-100 (activation, 0.1% v/v) [Schachter 1989]
Inhibitors (-) in Platyrrhini: Mn2+ [Schachter 1989]
KM in Platyrrhini: 1 mM for UDP-N-acetyl-D-glucosamine [Schachter 1989]; 5.2 mM for porcine submaxillary mucin polypeptide [Schachter 1989]
Localisation in Platyrrhini: microsome [Schachter 1989]
Source tissue in Platyrrhini: colon [Schachter 1989]; stomach [Schachter 1989]
pH optimum in Platyrrhini: 7 [Schachter 1989]
Temperature optimum in Platyrrhini: 30 °C (assay at) [Schachter 1989]
Thermal stability in Platyrrhini: 37 °C (decrease of activity, in the presence of Triton X-100) [Schachter 1989]
Storage in Platyrrhini: -70°C, microsomal preparation, detergent-free 0.25 M sucrose suspension, several years [Schachter 1989]

Protein in Oryctolagus cuniculus: studied in [Schachter 1989]
Natural substrates and products in Oryctolagus cuniculus: overview: structure of O-glycans [Schachter 1989]; UDP-N-acetyl-D-glucosamine + beta-D-galactosyl-1,3-N-acetyl-D-galactosaminyl-R -> UDP + beta-D-galactosyl-1,3-(N-acetyl-beta-D-glucosaminyl-1,6)-N-acetyl-D-galactosaminyl-R (involved in biosynthesis of O-glycans core class 2) [Schachter 1989]; UDP-N-acetyl-D-glucosamine + beta-D-galactosyl-1,3-N-acetyl-D-galactosaminyl-R -> UDP + beta-D-galactosyl-1,3-(N-acetyl-beta-D-glucosaminyl-1,6)-N-acetyl-D-galactosaminyl-R (involved in mucin oligosaccharide biosynthesis) [Schachter 1989]
Substrates and products in Oryctolagus cuniculus: no substrate: galactosyl-beta-1,3-N-acetyl-D-galactosamine [Schachter 1989]; UDP-N-acetyl-alpha-D-glucosamine + porcine submaxillary mucin polypeptide -> ? [Schachter 1989]; UDP-N-acetyl-D-glucosamine + beta-D-galactosyl-1,3-N-acetyl-D-galactosamine -> UDP + beta-D-galactosyl-1,3-(N-acetyl-beta-D-glucosaminyl-1,6)-N-acetyl-D-galactosamine [Schachter 1989]; UDP-N-acetyl-D-glucosamine + beta-D-galactosyl-1,3-N-acetyl-D-galactosaminyl-benzyl -> UDP + beta-D-galactosyl-1,3-(N-acetyl-beta-D-glucosaminyl-1,6)-N-acetyl-D-galactosaminyl-benzyl [Schachter 1989]; UDP-N-acetyl-D-glucosamine + beta-D-galactosyl-1,3-N-acetyl-D-galactosaminyl-methyl -> UDP + beta-D-galactosyl-1,3-(N-acetyl-beta-D-glucosaminyl-1,6)-N-acetyl-D-galactosaminyl-methyl [Schachter 1989]; UDP-N-acetyl-D-glucosamine + beta-D-galactosyl-1,3-N-acetyl-D-galactosaminyl-o-nitrophenyl -> UDP + beta-D-galactosyl-1,3-(N-acetyl-beta-D-glucosaminyl-1,6)-N-acetyl-D-galactosaminyl-o-nitrophenyl [Schachter 1989]; UDP-N-acetyl-D-glucosamine + beta-D-galactosyl-1,3-N-acetyl-D-galactosaminyl-p-nitrophenyl -> UDP + beta-D-galactosyl-1,3-(N-acetyl-beta-D-glucosaminyl-1,6)-N-acetyl-D-galactosaminyl-p-nitrophenyl [Schachter 1989]; UDP-N-acetyl-D-glucosamine + beta-D-galactosyl-1,3-N-acetyl-D-galactosaminyl-phenyl -> UDP + beta-D-galactosyl-1,3-(N-acetyl-beta-D-glucosaminyl-1,6)-N-acetyl-D-galactosaminyl-phenyl [Schachter 1989]; UDP-N-acetyl-D-glucosamine + beta-D-galactosyl-1,3-N-acetyl-D-galactosaminyl-R -> UDP + beta-D-galactosyl-1,3-(N-acetyl-beta-D-glucosaminyl-1,6)-N-acetyl-D-galactosaminyl-R (i.e. core class 1, R: polypeptide; product: i.e. core class 2) [Schachter 1989]; UDP-N-acetyl-D-glucosamine + fucosyl-alpha-1,2-galactosyl-beta-1,3-N-acetyl-D-galactosaminyl-R -> UDP + fucosyl-alpha-1,2-galactosyl-beta-1,3-(N-acetyl-beta-D-glucosaminyl-1,6)-N-acetyl-D-galactosaminyl-R (low activity) [Schachter 1989]; UDP-N-acetyl-D-glucosamine + N-acetylgalactosaminyl-Ser(Thr)-mucin -> ? [Schachter 1989]; UDP-N-acetyl-D-glucosamine + submaxillary mucin polypeptide -> ? (porcine acceptor substrate) [Schachter 1989]
Metals and ions in Oryctolagus cuniculus: Mn2+ (slight stimulation, 5 mM, inhibits at higher concentration) [Schachter 1989]
Activators (+) in Oryctolagus cuniculus: Triton X-100 (activation, 0.1% v/v) [Schachter 1989]
Inhibitors (-) in Oryctolagus cuniculus: Mn2+ [Schachter 1989]
KM in Oryctolagus cuniculus: 1 mM for UDP-N-acetyl-D-glucosamine [Schachter 1989]; 5.2 mM for porcine submaxillary mucin polypeptide [Schachter 1989]
Localisation in Oryctolagus cuniculus: microsome [Schachter 1989]
Source tissue in Oryctolagus cuniculus: intestine [Schachter 1989]
pH optimum in Oryctolagus cuniculus: 7 [Schachter 1989]
Temperature optimum in Oryctolagus cuniculus: 30 °C (assay at) [Schachter 1989]
Thermal stability in Oryctolagus cuniculus: 37 °C (decrease of activity, in the presence of Triton X-100) [Schachter 1989]
Storage in Oryctolagus cuniculus: -70°C, microsomal preparation, detergent-free 0.25 M sucrose suspension, several years [Schachter 1989]

Protein in Ovis aries: studied in [Schachter 1989]
Natural substrates and products in Ovis aries: overview: structure of O-glycans [Schachter 1989]; UDP-N-acetyl-D-glucosamine + beta-D-galactosyl-1,3-N-acetyl-D-galactosaminyl-R -> UDP + beta-D-galactosyl-1,3-(N-acetyl-beta-D-glucosaminyl-1,6)-N-acetyl-D-galactosaminyl-R (involved in biosynthesis of O-glycans core class 2) [Schachter 1989]; UDP-N-acetyl-D-glucosamine + beta-D-galactosyl-1,3-N-acetyl-D-galactosaminyl-R -> UDP + beta-D-galactosyl-1,3-(N-acetyl-beta-D-glucosaminyl-1,6)-N-acetyl-D-galactosaminyl-R (involved in mucin oligosaccharide biosynthesis) [Schachter 1989]
Substrates and products in Ovis aries: no substrate: galactosyl-beta-1,3-N-acetyl-D-galactosamine [Schachter 1989]; UDP-N-acetyl-alpha-D-glucosamine + porcine submaxillary mucin polypeptide -> ? [Schachter 1989]; UDP-N-acetyl-D-glucosamine + beta-D-galactosyl-1,3-N-acetyl-D-galactosamine -> UDP + beta-D-galactosyl-1,3-(N-acetyl-beta-D-glucosaminyl-1,6)-N-acetyl-D-galactosamine [Schachter 1989]; UDP-N-acetyl-D-glucosamine + beta-D-galactosyl-1,3-N-acetyl-D-galactosaminyl-benzyl -> UDP + beta-D-galactosyl-1,3-(N-acetyl-beta-D-glucosaminyl-1,6)-N-acetyl-D-galactosaminyl-benzyl [Schachter 1989]; UDP-N-acetyl-D-glucosamine + beta-D-galactosyl-1,3-N-acetyl-D-galactosaminyl-methyl -> UDP + beta-D-galactosyl-1,3-(N-acetyl-beta-D-glucosaminyl-1,6)-N-acetyl-D-galactosaminyl-methyl [Schachter 1989]; UDP-N-acetyl-D-glucosamine + beta-D-galactosyl-1,3-N-acetyl-D-galactosaminyl-o-nitrophenyl -> UDP + beta-D-galactosyl-1,3-(N-acetyl-beta-D-glucosaminyl-1,6)-N-acetyl-D-galactosaminyl-o-nitrophenyl [Schachter 1989]; UDP-N-acetyl-D-glucosamine + beta-D-galactosyl-1,3-N-acetyl-D-galactosaminyl-p-nitrophenyl -> UDP + beta-D-galactosyl-1,3-(N-acetyl-beta-D-glucosaminyl-1,6)-N-acetyl-D-galactosaminyl-p-nitrophenyl [Schachter 1989]; UDP-N-acetyl-D-glucosamine + beta-D-galactosyl-1,3-N-acetyl-D-galactosaminyl-phenyl -> UDP + beta-D-galactosyl-1,3-(N-acetyl-beta-D-glucosaminyl-1,6)-N-acetyl-D-galactosaminyl-phenyl [Schachter 1989]; UDP-N-acetyl-D-glucosamine + beta-D-galactosyl-1,3-N-acetyl-D-galactosaminyl-R -> UDP + beta-D-galactosyl-1,3-(N-acetyl-beta-D-glucosaminyl-1,6)-N-acetyl-D-galactosaminyl-R (i.e. core class 1, R: polypeptide; product: i.e. core class 2) [Schachter 1989]; UDP-N-acetyl-D-glucosamine + fucosyl-alpha-1,2-galactosyl-beta-1,3-N-acetyl-D-galactosaminyl-R -> UDP + fucosyl-alpha-1,2-galactosyl-beta-1,3-(N-acetyl-beta-D-glucosaminyl-1,6)-N-acetyl-D-galactosaminyl-R (low activity) [Schachter 1989]; UDP-N-acetyl-D-glucosamine + N-acetylgalactosaminyl-Ser(Thr)-mucin -> ? [Schachter 1989]; UDP-N-acetyl-D-glucosamine + submaxillary mucin polypeptide -> ? (porcine acceptor substrate) [Schachter 1989]
Metals and ions in Ovis aries: Mn2+ (slight stimulation, 5 mM, inhibits at higher concentration) [Schachter 1989]
Activators (+) in Ovis aries: Triton X-100 (activation, 0.1% v/v) [Schachter 1989]
Inhibitors (-) in Ovis aries: Mn2+ [Schachter 1989]
KM in Ovis aries: 1 mM for UDP-N-acetyl-D-glucosamine [Schachter 1989]; 5.2 mM for porcine submaxillary mucin polypeptide [Schachter 1989]
Localisation in Ovis aries: microsome [Schachter 1989]
Source tissue in Ovis aries: stomach [Schachter 1989]
pH optimum in Ovis aries: 7 [Schachter 1989]
Temperature optimum in Ovis aries: 30 °C (assay at) [Schachter 1989]
Thermal stability in Ovis aries: 37 °C (decrease of activity, in the presence of Triton X-100) [Schachter 1989]
Storage in Ovis aries: -70°C, microsomal preparation, detergent-free 0.25 M sucrose suspension, several years [Schachter 1989]

Protein in Cricetulus griseus: studied in [Datti 1993]
Substrates and products in Cricetulus griseus: UDP-N-acetyl-D-glucosamine + beta-D-galactosyl-1,3-N-acetyl-D-galactosaminyl-R -> UDP + beta-D-galactosyl-1,3-(N-acetyl-beta-D-glucosaminyl-1,6)-N-acetyl-D-galactosaminyl-R (product: i.e. core class 2) [Datti 1993]; UDP-N-acetyl-D-glucosamine + galactosyl-beta-1,3-N-acetyl-beta-D-glucosaminyl-p-nitrophenyl -> UDP + galactosyl-beta-1,3-(N-acetyl-beta-D-glucosaminyl-1,6)-N-acetyl-beta-D-glucosaminyl-p-nitrophenyl [Datti 1993]
Activators (+) in Cricetulus griseus: no effect of dimethyl sulfoxide, retinoic acid, phorbol ester, cholera toxin [Datti 1993]; sodium butyrate (induction after treatment of cells for 24 h, 16fold increase in activity, blocked by actinomycin D and cycloheximide) [Datti 1993]
Inhibitors (-) in Cricetulus griseus: no effect of dimethyl sulfoxide, retinoic acid, phorbol ester, cholera toxin [Datti 1993]
KM in Cricetulus griseus: 0.5 mM for UDP-N-acetyl-D-glucosamine [Datti 1993]; 4.54 mM for UDP-N-acetyl-D-glucosamine (butyrate treated cells) [Datti 1993]
Source tissue in Cricetulus griseus: CHO cell [Datti 1993]; ovary [Datti 1993]
pH optimum in Cricetulus griseus: 7.4 (assay at) [Datti 1993]
Temperature optimum in Cricetulus griseus: 37 °C (assay at) [Datti 1993]
Names used in Cricetulus griseus: core 2 GlcNAc-T [Datti 1993]

Protein in Gallus gallus: studied in [Kuhns 1993]
Substrates and products in Gallus gallus: UDP-N-acetyl-alpha-D-glucosamine + beta-D-galactosyl-1,3-N-acetyl-alpha-D-galactosaminyl-benzyl -> UDP + beta-D-galactosyl-1,3-(N-acetyl-beta-D-glucosaminyl-1,6)-N-acetyl-D- galactosaminyl-benzyl [Kuhns 1993]; UDP-N-acetyl-D-glucosamine + beta-D-galactosyl-1,3-(6-deoxy)-N-acetyl-D-galactosaminyl-benzyl -> ? (at high concentration inhibitory) [Kuhns 1993]; UDP-N-acetyl-D-glucosamine + beta-D-galactosyl-1,3-N-acetyl-D-galactosaminyl-benzyl -> UDP + beta-D-galactosyl-1,3-(N-acetyl-beta-D-glucosaminyl-1,6)-N-acetyl-D-galactosaminyl-benzyl (requirement for the 4- and 6-hydroxyls of N-acetyl-galactosamine and the hydroxyl of galactose in the acceptor substrate) [Kuhns 1993]
KM in Gallus gallus: 1.1 mM for beta-D-galactosyl-1,3-N-acetyl-alpha-D-galactosaminyl-benzyl [Kuhns 1993]
Specific activity in Gallus gallus: overview: enzyme activities with several substrates [Kuhns 1993]
Localisation in Gallus gallus: microsome [Kuhns 1993]
Source tissue in Gallus gallus: oviduct [Kuhns 1993]

Protein in Mus musculus C57BL/6: Gcnt3 (Q5JCT0) (LSL-KrasG12D/+ and p48Cre/+ mice) [Rao 2016]
Substrates and products in Mus musculus C57BL/6: UDP-N-acetyl-alpha-D-glucosamine + beta-D-galactosyl-(1->3)-N-acetyl-alpha-D-galactosaminyl-R -> UDP + beta-D-galactosyl-(1->3)-[N-acetyl-beta-D-glucosaminyl-(1->6)]-N-acetyl-alpha-D-galactosaminyl-R [Rao 2016]

Protein in Bovine gammaherpesvirus 4 V. test: Bo17 (Q9IZK2) (BoHV-4, gene Bo17) [Lete 2015]
Substrates and products in Bovine gammaherpesvirus 4 V. test: UDP-N-acetyl-D-glucosamine + glycoprotein gp180 -> UDP + N-acetyl-beta-D-glucosaminyl-glycoprotein gp180 [Lete 2015]

References:
[Schachter 1989] Schachter, H.; Brockhausen, I.; Hull, E. High-performance liquid chromatography assays for N-acetylglucosaminyltransferases involved in N- and O-glycan synthesis (1989), Methods Enzymol., 179, 351-397.
[Kuhns 1993] Kuhns, W.; Rutz, V.; Paulsen, H.; Matta, K.L.; Baker, M.A.; Barner, M.; Granovsky, M.; Brockhausen, I. Processing O-glycan core 1, Galb1-3GalNAca-R. Specificities of core 2, UDP-GlcNAc: Galbeta1-3GalNAc-R(GlcNAc to GalNAc) beta6-N-acetylglucosaminyltransferase and CMP-sialic acid: Galbeta1-3GalNAc-R alpha3-sialyltransferase (1993), Glycoconjugate J., 10, 381-394.
[Datti 1993] Datti, A.; Dennis, J.W. Regulation of UDP-GlcNAc:Galbeta1-3GalNAc-R beta1-6-N-acetylglucosaminyltransferase (GlcNAc to GalNAc) in chinese hamster ovary cells (1993), J. Biol. Chem., 268, 5409-5416.
[Vanderplasschen 2000] Vanderplasschen, A.; Markine-Goriaynoff, N.; Lomonte, P.; Suzuki, M.; Hiraoka, N.; Yeh, J.C.; Bureau, F.; Willems, L.; Thiry, E.; Fukuda, M.; Pastoret, P.P. A multipotential beta-1,6-N-acetylglucosaminyltransferase is encoded by bovine herpesvirus type 4 (2000), Proc. Natl. Acad. Sci. USA, 97, 5756-5761.
[Rao 2016] Rao, C.; Janakiram, N.; Madka, V.; Kumar, G.; Scott, E.; Pathuri, G.; Bryant, T.; Kutche, H.; Zhang, Y.; Biddick, L.; Gali, H.; Zhao, Y.; Lightfoot, S.; Mohammed, A. Small-molecule inhibition of GCNT3 disrupts mucin biosynthesis and malignant cellular behaviors in pancreatic cancer (2016), Cancer Res., 76, 1965-1974.
[Lete 2015] Lete, C.; Markine-Goriaynoff, N.; Machiels, B.; Pang, P.C.; Xiao, X.; Canis, K.; Suzuki, M.; Fukuda, M.; Dell, A.; Haslam, S.M.; Vanderplasschen, A.; Gillet, L. Bovine herpesvirus 4 modulates its beta-1,6-N-acetylglucosaminyltransferase activity through alternative splicing (2015), J. Virol., 90, 2039-2051.
[Lete 2016] Lete, C.; Markine-Goriaynoff, N.; Machiels, B.; Pang, P.; Xiao, X.; Canis, K.; Suzuki, M.; Fukuda, M.; Dell, A.; Haslam, S.; Vanderplasschen, A.; Gillet, L. Bovine herpesvirus 4 modulates its beta-1,6-n-acetylglucosaminyltransferase activity through alternative splicing (2016), J. Virol., 90, 2039-2051 .